Creatine
organism not stated, Comparative Toxicogenomics Database, MeSH D003401

Creatine results in decreased expression of protein modified form:
- HRAS (PMID 15578723)

Interactions in context:
- GAMT protein results in increased chemical synthesis of Creatine (PMID 18428409)
- GATM protein results in increased chemical synthesis of Creatine (PMID 18428409)
- SLC6A8 protein results in increased transport of Creatine (PMID 18428409)

Effects on cell and tissue processes:
- Creatine metabolite results in increased ATP generation from ADP, in Heart (PMID 11390963)
- Creatine results in decreased cell death, in Cerebral Cortex, Neurons (PMID 15578723)
- Creatine results in decreased cell death, in Cerebral Cortex, Neuroglia (PMID 15578723)
- Creatine metabolite inhibits the reaction [Adenosine Monophosphate inhibits the reaction [Adenosine Triphosphate results in increased negative regulation of inward rectifier potassium channel activity]], in Heart (PMID 11390963)
